Organism: Mus musculus

Ligands in cell-cell communication lists:
1. Agt (Angiotensinogen): listed by NicheNet v1; predicted
2. Apln (Apelin): listed by NicheNet v1; predicted
3. Ccl19 (C-C motif chemokine 19): listed by NicheNet v1; predicted
4. Ccl20 (C-C motif chemokine 20): listed by NicheNet v1; predicted
5. Ccl21a (C-C motif chemokine 21a): listed by NicheNet v1; predicted
6. Ccl25 (C-C motif chemokine 25): listed by NicheNet v1; predicted
7. Ccl28 (C-C motif chemokine 28): listed by NicheNet v1; predicted
8. Ccl5 (C-C motif chemokine 5): listed by NicheNet v1; predicted
9. Cort (Cortistatin): listed by NicheNet v1; predicted
10. Cxcl1 (Growth-regulated alpha protein): listed by NicheNet v1; predicted
11. Cxcl10 (C-X-C motif chemokine 10): listed by NicheNet v1; predicted
12. Cxcl11 (C-X-C motif chemokine 11): listed by NicheNet v1; predicted
13. Cxcl12 (Stromal cell-derived factor 1): listed by NicheNet v1; predicted
14. Cxcl13 (C-X-C motif chemokine 13): listed by NicheNet v1; predicted
15. Cxcl16 (C-X-C motif chemokine 16): listed by NicheNet v1; predicted
16. Cxcl2 (C-X-C motif chemokine 2): listed by NicheNet v1; predicted
17. Cxcl5 (C-X-C motif chemokine 5): listed by NicheNet v1; predicted
18. Cxcl9 (C-X-C motif chemokine 9): listed by NicheNet v1; predicted
19. Gal (Galanin peptides): listed by NicheNet v1; predicted
20. Glu (made or released through Gls+Slc17a6+Slc17a7+Slc17a8): listed by NeuronChatDB; Neurotransmitter
21. Gm13306: listed by NicheNet v1; predicted
22. Hc: listed by NicheNet v1; predicted
23. Insl5 (Insulin-like peptide INSL5): listed by NicheNet v1; predicted
24. L-Glutamic acid: listed by MEBOCOST; metabolite receptor; PMID 30695556, 25411160, 29113156
25. Npy (Pro-neuropeptide Y): listed by NicheNet v1; predicted
26. Pdyn (Proenkephalin-B): listed by NicheNet v1; predicted
27. Penk (Proenkephalin-A): listed by NicheNet v1; predicted
28. Pf4 (Platelet factor 4): listed by NicheNet v1; predicted
29. Pmch (Pro-MCH): listed by NicheNet v1; predicted
30. Pnoc (Prepronociceptin): listed by NicheNet v1; predicted
31. Pomc (Pro-opiomelanocortin): listed by NicheNet v1; predicted
32. Ppbp: listed by NicheNet v1; predicted
33. Ppy (Pancreatic polypeptide prohormone): listed by NicheNet v1; predicted
34. Pyy (Peptide YY): listed by NicheNet v1; predicted
35. Rln3 (Relaxin-3): listed by NicheNet v1; predicted
36. Saa1 (Serum amyloid A-1 protein): listed by NicheNet v1; predicted
37. Slc17a6+Gls: listed by CellChatDB v2; Glutamate signalling; non-protein signaling; PMID 24155668, 14612154
38. Slc17a6+Gls2: listed by CellChatDB v2; Glutamate signalling; non-protein signaling; PMID 24155668, 14612154
39. Slc17a7+Gls: listed by CellChatDB v2; Glutamate signalling; non-protein signaling; PMID 24155668, 14612154
40. Slc17a7+Gls2: listed by CellChatDB v2; Glutamate signalling; non-protein signaling; PMID 24155668, 14612154
41. Slc17a8+Gls: listed by CellChatDB v2; Glutamate signalling; non-protein signaling; PMID 24155668, 14612154
42. Slc17a8+Gls2: listed by CellChatDB v2; Glutamate signalling; non-protein signaling; PMID 24155668, 14612154
43. Slc1a1+Gls: listed by CellChatDB v2; Glutamate signalling; non-protein signaling; PMID 24155668, 14612154
44. Slc1a1+Gls2: listed by CellChatDB v2; Glutamate signalling; non-protein signaling; PMID 24155668, 14612154
45. Slc1a2+Gls: listed by CellChatDB v2; Glutamate signalling; non-protein signaling; PMID 24155668, 14612154
46. Slc1a2+Gls2: listed by CellChatDB v2; Glutamate signalling; non-protein signaling; PMID 24155668, 14612154
47. Slc1a3+Gls: listed by CellChatDB v2; Glutamate signalling; non-protein signaling; PMID 24155668, 14612154
48. Slc1a3+Gls2: listed by CellChatDB v2; Glutamate signalling; non-protein signaling; PMID 24155668, 14612154
49. Slc1a6+Gls: listed by CellChatDB v2; Glutamate signalling; non-protein signaling; PMID 24155668, 14612154
50. Slc1a6+Gls2: listed by CellChatDB v2; Glutamate signalling; non-protein signaling; PMID 24155668, 14612154
51. Slc1a7+Gls: listed by CellChatDB v2; Glutamate signalling; non-protein signaling; PMID 24155668, 14612154
52. Slc1a7+Gls2: listed by CellChatDB v2; Glutamate signalling; non-protein signaling; PMID 24155668, 14612154
53. Sst (Somatostatin): listed by NicheNet v1; predicted

Receptor: Grm2
Protein name: Metabotropic glutamate receptor 2